Organism: Bos taurus
Type: enzyme
General function: Involved in actin binding
Specific function: Binds to actin and affects the structure of the cytoskeleton. At high concentrations, profilin prevents the polymerization of actin, whereas it enhances it at low concentrations. By binding to PIP2, it inhibits the formation of IP3 and DG. Inhibits androgen receptor (AR) and HTT aggregation and binding of G-actin is essential for its inhibition of AR (By similarity).

Associated metabolites
PIP2(16:0/16:0); PIP2(16:0/16:1(9Z)); PIP2(16:0/16:2(9Z,12Z)); PIP2(16:0/18:0); PIP2(16:0/18:1(11Z)); PIP2(16:0/18:1(9Z)); PIP2(16:0/18:2(9Z,12Z)); PIP2(16:0/20:1(11Z)); PIP2(16:0/20:2(11Z,14Z)); PIP2(16:0/20:3(5Z,8Z,11Z)); PIP2(16:0/20:3(8Z,11Z,14Z)); PIP2(16:0/20:4(5Z,8Z,11Z,14Z)); PIP2(16:0/20:4(8Z,11Z,14Z,17Z)); PIP2(16:0/22:2(13Z,16Z)); PIP2(16:0/22:3(10Z,13Z,16Z)); PIP2(16:0/22:4(10Z,13Z,16Z,19Z)); PIP2(16:0/22:4(7Z,10Z,13Z,16Z)); PIP2(16:0/22:5(4Z,7Z,10Z,13Z,16Z)); PIP2(16:0/22:5(7Z,10Z,13Z,16Z,19Z)); PIP2(16:1(9Z)/16:0); PIP2(16:1(9Z)/16:1(9Z)); PIP2(16:1(9Z)/18:0); PIP2(16:1(9Z)/18:1(11Z)); PIP2(16:1(9Z)/18:1(9Z)); PIP2(16:2(9Z,12Z)/16:0); PIP2(16:2(9Z,12Z)/18:0); PIP2(16:2(9Z,12Z)/22:3(10Z,13Z,16Z)); PIP2(18:0/16:0); PIP2(18:0/16:1(9Z)); PIP2(18:0/16:2(9Z,12Z)); PIP2(18:0/18:1(11Z)); PIP2(18:0/18:1(9Z)); PIP2(18:0/18:2(9Z,12Z)); PIP2(18:0/18:3(6Z,9Z,12Z)); PIP2(18:0/18:3(9Z,12Z,15Z)); PIP2(18:0/20:2(11Z,14Z)); PIP2(18:0/20:3(5Z,8Z,11Z)); PIP2(18:0/20:3(8Z,11Z,14Z)); PIP2(18:0/20:4(5Z,8Z,11Z,14Z)); PIP2(18:0/20:4(8Z,11Z,14Z,17Z)); PIP2(18:1(11Z)/16:0); PIP2(18:1(11Z)/16:1(9Z)); PIP2(18:1(11Z)/18:0); PIP2(18:1(11Z)/18:1(11Z)); PIP2(18:1(11Z)/18:1(9Z)); PIP2(18:1(11Z)/18:2(9Z,12Z)); PIP2(18:1(11Z)/18:3(6Z,9Z,12Z)); PIP2(18:1(11Z)/18:3(9Z,12Z,15Z)); PIP2(18:1(11Z)/20:1(11Z)); PIP2(18:1(11Z)/20:3(5Z,8Z,11Z)); PIP2(18:1(11Z)/20:3(8Z,11Z,14Z)); PIP2(18:1(11Z)/20:4(5Z,8Z,11Z,14Z)); PIP2(18:1(11Z)/20:4(8Z,11Z,14Z,17Z)); PIP2(18:1(9Z)/16:0); PIP2(18:1(9Z)/16:1(9Z)); PIP2(18:1(9Z)/18:0); PIP2(18:1(9Z)/18:1(11Z)); PIP2(18:1(9Z)/18:1(9Z)); PIP2(18:1(9Z)/18:2(9Z,12Z)); PIP2(18:1(9Z)/18:3(6Z,9Z,12Z)); PIP2(18:1(9Z)/18:3(9Z,12Z,15Z)); PIP2(18:1(9Z)/20:1(11Z)); PIP2(18:1(9Z)/20:3(5Z,8Z,11Z)); PIP2(18:1(9Z)/20:3(8Z,11Z,14Z)); PIP2(18:1(9Z)/20:4(5Z,8Z,11Z,14Z)); PIP2(18:1(9Z)/20:4(8Z,11Z,14Z,17Z)); PIP2(18:2(9Z,12Z)/16:0); PIP2(18:2(9Z,12Z)/18:0); PIP2(18:2(9Z,12Z)/18:1(11Z)); PIP2(18:2(9Z,12Z)/18:1(9Z)); PIP2(18:2(9Z,12Z)/18:2(9Z,12Z)); PIP2(18:2(9Z,12Z)/20:0); PIP2(18:2(9Z,12Z)/20:1(11Z)); PIP2(18:2(9Z,12Z)/20:2(11Z,14Z)); PIP2(18:2(9Z,12Z)/20:3(5Z,8Z,11Z)); PIP2(18:2(9Z,12Z)/20:3(8Z,11Z,14Z)); PIP2(18:3(6Z,9Z,12Z)/18:0); PIP2(18:3(6Z,9Z,12Z)/18:1(11Z)); PIP2(18:3(6Z,9Z,12Z)/18:1(9Z)); PIP2(18:3(9Z,12Z,15Z)/18:0); PIP2(18:3(9Z,12Z,15Z)/18:1(11Z)); PIP2(18:3(9Z,12Z,15Z)/18:1(9Z)); PIP2(20:0/18:2(9Z,12Z)); PIP2(20:1(11Z)/16:0); PIP2(20:1(11Z)/18:1(11Z)); PIP2(20:1(11Z)/18:1(9Z)); PIP2(20:1(11Z)/18:2(9Z,12Z)); PIP2(20:2(11Z,14Z)/16:0); PIP2(20:2(11Z,14Z)/18:0); PIP2(20:2(11Z,14Z)/18:2(9Z,12Z)); PIP2(20:3(5Z,8Z,11Z)/16:0); PIP2(20:3(5Z,8Z,11Z)/18:0); PIP2(20:3(5Z,8Z,11Z)/18:1(11Z)); PIP2(20:3(5Z,8Z,11Z)/18:1(9Z)); PIP2(20:3(5Z,8Z,11Z)/18:2(9Z,12Z)); PIP2(20:3(8Z,11Z,14Z)/16:0); PIP2(20:3(8Z,11Z,14Z)/18:0); PIP2(20:3(8Z,11Z,14Z)/18:1(11Z)); PIP2(20:3(8Z,11Z,14Z)/18:1(9Z)); PIP2(20:3(8Z,11Z,14Z)/18:2(9Z,12Z)); PIP2(20:4(5Z,8Z,11Z,14Z)/16:0); PIP2(20:4(5Z,8Z,11Z,14Z)/18:0); PIP2(20:4(5Z,8Z,11Z,14Z)/18:1(11Z)); PIP2(20:4(5Z,8Z,11Z,14Z)/18:1(9Z)); PIP2(20:4(8Z,11Z,14Z,17Z)/16:0); PIP2(20:4(8Z,11Z,14Z,17Z)/18:0); PIP2(20:4(8Z,11Z,14Z,17Z)/18:1(11Z)); PIP2(20:4(8Z,11Z,14Z,17Z)/18:1(9Z)); PIP2(22:2(13Z,16Z)/16:0); PIP2(22:3(10Z,13Z,16Z)/16:0); PIP2(22:3(10Z,13Z,16Z)/16:2(9Z,12Z)); PIP2(22:4(10Z,13Z,16Z,19Z)/16:0); PIP2(22:4(7Z,10Z,13Z,16Z)/16:0); PIP2(22:5(4Z,7Z,10Z,13Z,16Z)/16:0); PIP2(22:5(7Z,10Z,13Z,16Z,19Z)/16:0)

Protein: Profilin-1 (gene PFN1, UniProt P02584, BMDBP01328)